Kinetic measurements of one enzymatic reaction
Escherichia coli: isocitrate dehydrogenase (NADP+) (EC 1.1.1.42), icd (P08200). Source: Variant tricarboxylic acid cycle in Mycobacterium tuberculosis: identification of alpha-ketoglutarate decarboxylase (PMID 16027371).
  forward direction; cofactor Mg2+
Escherichia coli: isocitrate dehydrogenase (NADP+) (EC 1.1.1.42), icd (P08200). Source: Mutagenesis and Laue structures of enzyme intermediates: isocitrate dehydrogenase (PMID 7761851).
  forward direction; cofactor Mg2+; pH 7; kcat 789 s^-1, concentration(NADP+) 0.1 M, concentration(Mg2+) 0.1 M, kcat/Km(Isocitrate) 6.069e+07 M^-1 s^-1, Km(Isocitrate) 1.3e-05 M, concentration(Isocitrate) 0 to 0.5 M
  forward direction; cofactor Mg2+
  reverse direction; cofactor Mg2+; pH 7; concentration(Mg2+) 0.1 M, kcat 1.41 s^-1, kcat/Km(Oxalosuccinate) 4150 M^-1 s^-1, Km(Oxalosuccinate) 0.00034 M, concentration(Oxalosuccinate) 0 to 0.5 M, concentration(NADPH) 0.1 M
  reverse direction; cofactor Mg2+; pH 7; Km(Oxalosuccinate) 0.00281 M, concentration(Mg2+) 0.1 M, concentration(Oxalosuccinate) 0 to 0.5 M, kcat/Km(Oxalosuccinate) 610 M^-1 s^-1, concentration(NADPH) 0.1 M, kcat 1.72 s^-1
  reverse direction; cofactor Mg2+
Escherichia coli: isocitrate dehydrogenase (NADP+) (EC 1.1.1.42), icd (P08200). Source: Mutational analysis of the catalytic residues lysine 230 and tyrosine 160 in the NADP(+)-dependent isocitrate dehydrogenase from Escherichia coli (PMID 7819221).
  reverse direction; recombinant; pH 7.8; Km(Oxalosuccinate) 0.00034 M, kcat 1.41 s^-1, kcat/Km(Oxalosuccinate) 4150 M^-1 s^-1
  reverse direction
Mycobacterium bovis: isocitrate dehydrogenase (NADP+) (EC 1.1.1.42), icd (P65098). Source: Variant tricarboxylic acid cycle in Mycobacterium tuberculosis: identification of alpha-ketoglutarate decarboxylase (PMID 16027371).
  forward direction; cofactor Mg2+
Mycobacterium smegmatis: isocitrate dehydrogenase (NADP+) (EC 1.1.1.42). Source: Variant tricarboxylic acid cycle in Mycobacterium tuberculosis: identification of alpha-ketoglutarate decarboxylase (PMID 16027371).
  forward direction; cofactor Mg2+
Mycobacterium tuberculosis: isocitrate dehydrogenase (NADP+) (EC 1.1.1.42), icd-1 (P9WKL1). Source: Variant tricarboxylic acid cycle in Mycobacterium tuberculosis: identification of alpha-ketoglutarate decarboxylase (PMID 16027371).
  forward direction; cofactor Mg2+

Reaction: NADP+ + Isocitrate <-> H+ + NADPH + Oxalosuccinate (SABIO-RK)